# Htr4
Organism: Mus musculus
Protein name: 5-hydroxytryptamine receptor 4

Ligands in cell-cell communication lists:
- Tph1 (Tryptophan 5-hydroxylase 1): listed by Cain 2020, LIANA mouse consensus, NicheNet v1, OmniPath ligrecextra; stimulation; PMID 32196115, 10953292
- 5-HT-DOPA (made or released through Ddc): listed by CellChatDB v2; SerotoninDopamin signalling; non-protein signaling
- 5HT (made or released through Tph1+Tph2+Ddc+Slc18a1+Slc18a2): listed by NeuronChatDB; Neurotransmitter
- Adcyap1 (Pituitary adenylate cyclase-activating polypeptide): listed by NicheNet v1; predicted
- Adm (Pro-adrenomedullin): listed by NicheNet v1; predicted
- Adm2 (Protein ADM2): listed by NicheNet v1; predicted
- Avp (Vasopressin-neurophysin 2-copeptin): listed by NicheNet v1; predicted
- Calca (Calcitonin gene-related peptide 1): listed by NicheNet v1; predicted
- Calcb (Calcitonin gene-related peptide 2): listed by NicheNet v1; predicted
- Cga (Glycoprotein hormones alpha chain): listed by NicheNet v1; predicted
- Crh (Corticotropin-releasing hormone): listed by NicheNet v1; predicted
- Fshb (Follitropin subunit beta): listed by NicheNet v1; predicted
- Gcg (Pro-glucagon): listed by NicheNet v1; predicted
- Gdf1 (Embryonic growth/differentiation factor 1): listed by LIANA mouse consensus
- Ghrh (Somatoliberin): listed by NicheNet v1; predicted
- Gip (Gastric inhibitory polypeptide): listed by NicheNet v1; predicted
- Iapp (Islet amyloid polypeptide): listed by NicheNet v1; predicted
- Insl3 (Insulin-like 3): listed by NicheNet v1; predicted
- Lhb (Lutropin subunit beta): listed by NicheNet v1; predicted
- Nps (Neuropeptide S): listed by NicheNet v1; predicted
- Pomc (Pro-opiomelanocortin): listed by NicheNet v1; predicted
- Pth (Parathyroid hormone): listed by NicheNet v1; predicted
- Pth2 (Tuberoinfundibular peptide of 39 residues): listed by NicheNet v1; predicted
- Pthlh (Parathyroid hormone-related protein): listed by NicheNet v1; predicted
- Rln1 (Prorelaxin 1): listed by NicheNet v1; predicted
- Rln3 (Relaxin-3): listed by NicheNet v1; predicted
- S100a10 (Protein S100-A10): listed by ConnectomeDB2025; PMID 19211900
- Sct (Secretin): listed by NicheNet v1; predicted
- Serotonin: listed by MEBOCOST; metabolite receptor; PMID 30695556
- Tph1+Slc18a1: listed by CellChatDB v2; 5-HT signalling; non-protein signaling; PMID 23328530
- Tph1+Slc18a2: listed by CellChatDB v2; 5-HT signalling; non-protein signaling; PMID 23328530
- Tph1+Slc6a4: listed by CellChatDB v2; 5-HT signalling; non-protein signaling; PMID 23328530
- Tph2+Slc18a1: listed by CellChatDB v2; 5-HT signalling; non-protein signaling; PMID 23328530
- Tph2+Slc18a2: listed by CellChatDB v2; 5-HT signalling; non-protein signaling; PMID 23328530
- Tph2+Slc6a4: listed by CellChatDB v2; 5-HT signalling; non-protein signaling; PMID 23328530
- Tshb (Thyrotropin subunit beta): listed by NicheNet v1; predicted
- Vip (VIP peptides): listed by NicheNet v1; predicted